Organism: Burkholderia cenocepacia (strain ATCC BAA-245 / DSM 16553 / LMG 16656 / NCTC 13227 / J2315 / CF5610) (Burkholderia cepacia (strain J2315))

Sub-pathway: dUMP from dCTP (dUTP route)
Step 1 of 2: dCTP deaminase, gene dcd (BceJ2315_25820), UniProt B4E8D6, EC 3.5.4.13
  dCTP + H2O + H(+) = dUTP + NH4(+) [RHEA:22680]
  Function: Catalyzes the deamination of dCTP to dUTP.
  Evidence for the pathway: by sequence model
Step 2 of 2: Deoxyuridine 5'-triphosphate nucleotidohydrolase, gene dut (BceJ2315_26660), UniProt B4E900, EC 3.6.1.23
  dUTP + H2O = dUMP + diphosphate + H(+) [RHEA:10248]
  Cofactors: Mg(2+)
  Function: This enzyme is involved in nucleotide metabolism: it produces dUMP, the immediate precursor of thymidine nucleotides and it decreases the intracellular concentration of dUTP so that uracil cannot be incorporated into DNA.
  Evidence for the pathway: by sequence model

Pathway: dUMP biosynthesis (pyrimidine metabolism) in Burkholderia cenocepacia (strain ATCC BAA-245 / DSM 16553 / LMG 16656 / NCTC 13227 / J2315 / CF5610) (Burkholderia cepacia (strain J2315)).
